WNK3 (WNK lysine deficient protein kinase 3)
Signalling relations curated in SPIKE. Organism: Homo sapiens.

- Interacts with: CASP3 (Y2H) [PMID 16501604, 17145710]